# Module M19: aromatic compound catabolic process

Organism: Pseudomonas aeruginosa PAO1
Source: Abasy Atlas
Method: natural decomposition of the regulatory network into locally independent modules

Genes:
- PA2511
- antA: anthranilate dioxygenase large subunit
- antB: anthranilate dioxygenase small subunit
- antC: anthranilate dioxygenase reductase

Enriched processes: aromatic compound catabolic process (GO:0019439, q = 3.8e-02)
